D-alanine biosynthesis in Lacticaseibacillus casei (strain BL23) (Lactobacillus casei)

Class: Amino-acid biosynthesis

Sub-pathway: D-alanine from L-alanine
Step 1 of 1: Alanine racemase, gene alr (LCABL_27280), UniProt B3WAR0, EC 5.1.1.1
  L-alanine = D-alanine [RHEA:20249]
  Cofactors: pyridoxal 5'-phosphate
  Evidence for the pathway: by sequence model
